Pathway: isopentenyl diphosphate biosynthesis via DXP pathway
Organism: Histophilus somni (strain 129Pt) (Haemophilus somnus)

Class: Isoprenoid biosynthesis

Sub-pathway: isopentenyl diphosphate from 1-deoxy-D-xylulose 5-phosphate
Step 3 of 6: 4-diphosphocytidyl-2-C-methyl-D-erythritol kinase, gene ispE (HS_0997), UniProt Q0I368, EC 2.7.1.148
  4-CDP-2-C-methyl-D-erythritol + ATP = 4-CDP-2-C-methyl-D-erythritol 2-phosphate + ADP + H(+) [RHEA:18437]
  Function: Catalyzes the phosphorylation of the position 2 hydroxy group of 4-diphosphocytidyl-2C-methyl-D-erythritol.
  Evidence for the pathway: by sequence model
Step 4 of 6: 2-C-methyl-D-erythritol 2,4-cyclodiphosphate synthase, gene ispF (HS_1498), UniProt Q0I5H9, EC 4.6.1.12
  4-CDP-2-C-methyl-D-erythritol 2-phosphate = 2-C-methyl-D-erythritol 2,4-cyclic diphosphate + CMP [RHEA:23864]
  Cofactors: a divalent metal cation
  Function: Involved in the biosynthesis of isopentenyl diphosphate (IPP) and dimethylallyl diphosphate (DMAPP), two major building blocks of isoprenoid compounds. Catalyzes the conversion of 4-diphosphocytidyl-2-C-methyl-D-erythritol 2-phosphate (CDP-ME2P) to 2-C-methyl-D-erythritol 2,4-cyclodiphosphate (ME-CPP) with a corresponding release of cytidine 5-monophosphate (CMP).
  Evidence for the pathway: by sequence model
Step 5 of 6: 4-hydroxy-3-methylbut-2-en-1-yl diphosphate synthase (flavodoxin), gene ispG (HS_0404), UniProt Q0I2E9, EC 1.17.7.3
  (2E)-4-hydroxy-3-methylbut-2-enyl diphosphate + oxidized [flavodoxin] + H2O + 2 H(+) = 2-C-methyl-D-erythritol 2,4-cyclic diphosphate + reduced [flavodoxin] [RHEA:43604]
  Cofactors: [4Fe-4S] cluster
  Function: Converts 2C-methyl-D-erythritol 2,4-cyclodiphosphate (ME-2,4cPP) into 1-hydroxy-2-methyl-2-(E)-butenyl 4-diphosphate.
  Evidence for the pathway: by sequence model
